# C->U-editing enzyme APOBEC1
KEGG ortholog K16932
Symbol: APOBEC1
EC: 3.5.4.36

Functional classification
* KEGG Orthology (KO) > Brite Hierarchies > Protein families: genetic information processing > Messenger RNA biogenesis
* Enzymes > 3. Hydrolases > 3.5  Acting on carbon-nitrogen bonds, other than peptide bonds > 3.5.4  In cyclic amidines > 3.5.4.36  mRNA(cytosine6666) deaminase
* Messenger RNA biogenesis > Eukaryotic type > mRNA surveillance and transport factors > mRNA cycle factors > Common to processing body (P body) and stress granule

Genes in model organisms
* Homo sapiens (human): APOBEC1
* Mus musculus (house mouse): Apobec1
* Rattus norvegicus (rat): Apobec1

References
* Fujino T et al. C-->U editing of apolipoprotein B mRNA in marsupials: identification and characterisation of APOBEC-1 from the American opossum Monodelphus domestica. Nucleic Acids Res 27:2662-71 (1999) doi:10.1093/nar/27.13.2662
